Organism: Mico humeralifer (Black and white tassel-ear marmoset) (Callithrix humeralifera)

Member: Galactoside alpha-(1,2)-fucosyltransferase 1, gene FUT1, UniProt Q866D9, EC 2.4.1.69, 2.4.1.344
  a beta-D-galactosyl-(1->4)-N-acetyl-beta-D-glucosaminyl derivative + GDP-beta-L-fucose = an alpha-L-Fuc-(1->2)-beta-D-Gal-(1->4)-beta-D-GlcNAc derivative + GDP + H(+) [RHEA:50668]
  a ganglioside GA1 + GDP-beta-L-fucose => a ganglioside Fuc-GA1 + GDP + H(+) [RHEA:48320]
  a beta-D-Gal-(1->3)-beta-D-GlcNAc-(1->3)-beta-D-Gal-(1->4)-beta-D-Glc-(1<->1')-Cer(d18:1(4E)) + GDP-beta-L-fucose => alpha-L-fucosyl-(1->2)- beta-D-galactosyl-(1->3)-N-acetyl-beta-D-glucosaminyl-(1->3)-beta-D-galactosyl-(1->4)-beta-D-glucosyl-(1<->1')-N-acylsphing-4-enine + GDP + H(+) [RHEA:32175]
  a neolactoside nLc4Cer(d18:1(4E)) + GDP-beta-L-fucose => a neolactoside IV(2)-alpha-Fuc-nLc4Cer(d18:1(4E)) + GDP + H(+) [RHEA:48304]
  a ganglioside GM1 + GDP-beta-L-fucose => a ganglioside Fuc-GM1 + GDP + H(+) [RHEA:48292]
  beta-D-galactosyl-(1->3)-N-acetyl-D-galactosamine + GDP-beta-L-fucose => alpha-L-fucosyl-(1->2)-beta-D-galactosyl-(1->3)-N-acetyl-D-galactosamine + GDP + H(+) [RHEA:62964]
  Location: Golgi apparatus, Golgi stack membrane; Single-pass type II membrane protein
  Function: Catalyzes the transfer of L-fucose, from a guanosine diphosphate-beta-L-fucose, to the terminal galactose residue of glycoconjugates through an alpha(1,2) linkage leading to H antigen synthesis that is an intermediate substrate in the synthesis of ABO blood group antigens. H antigen is essential for maturation of the glomerular layer of the main olfactory bulb, in cell migration and early cell-cell contacts during tumor associated angiogenesis (By similarity). Preferentially fucosylates soluble lactose and to a lesser extent fucosylates glycolipids gangliosides GA1 and GM1a (By similarity).
  Evidence for the pathway: by similarity

Pathway: protein glycosylation (protein modification) in Mico humeralifer (Black and white tassel-ear marmoset) (Callithrix humeralifera).
